A biosynthetic gene cluster
Organism: Streptomyces griseus (NCBI taxon 1911)
Biosynthetic class: PKS
Locus: MK240316.1, positions 849-34300
Annotation: completeness unknown, quality questionable.

Genes, in cluster order
- QDG00807.1: glycosyl transferase. predicted role: biosynthetic, additional; domains MGT
- QDG00808.1: drug resistance transporter. predicted role: transport
- QDG00809.1: N,N-dimethyltransferase. predicted role: biosynthetic, additional
- QDG00810.1: NDP-hexose aminotransferase. predicted role: biosynthetic, additional; domains DegT_DnrJ_EryC1
- QDG00811.1: NDP-hexose 35-epimerase. predicted role: biosynthetic, additional; domains dTDP_sugar_isom
- QDG00812.1: glucose-1-phosphate thymidylyltransferase. predicted role: biosynthetic, additional
- QDG00813.1: dTDP-glucose 46-dehydratase. predicted role: biosynthetic, additional; domain order NAD_binding_4
- QDG00814.1: NDP-hexose 34-dehydratase. predicted role: biosynthetic, additional; domain order Aminotran_5
- QDG00815.1: NDP-hexose 23-dehydratase
- QDG00816.1: dNDP-hexose 3-ketoreductase. predicted role: biosynthetic, additional
- QDG00817.1: putative methyltransferase
- QDG00818.1: putative adenosine kinase. predicted role: biosynthetic, additional
- QDG00819.1: methylenetetrahydrofolate reductase
- QDG00820.1: thioesterase. predicted role: biosynthetic, additional; domains PF00561, Abhydrolase_6
- QDG00821.1: oxygenase-reductase. predicted role: biosynthetic, additional; domain order PKS_KR
- QDG00822.1: aromatase/cyclase. predicted role: biosynthetic, additional; domain order Polyketide_cyc2 - Polyketide_cyc2
- QDG00823.1: polyketide ketoreductase. predicted role: biosynthetic, additional; domain order PKS_KR
- QDG00824.1: acyl carrier protein. predicted role: biosynthetic, additional; domain order ACP
- QDG00825.1: chain length factor. predicted role: biosynthetic; domain order PKS_KS(Iterative-KS)
- QDG00826.1: beta-ketoacyl synthase. predicted role: biosynthetic; domain order PKS_KS(Iterative-KS)
- QDG00827.1: polyketide cyclase. predicted role: biosynthetic, additional
- QDG00828.1: FAD-binding protein. predicted role: biosynthetic, additional
- QDG00829.1: two-component system response regulator. predicted role: regulatory
- QDG00830.1: quinone oxidoreductase protein. predicted role: biosynthetic, additional; domain order PKS_ER
- QDG00831.1: hypothetical protein
- QDG00832.1: hypothetical protein
- QDG00833.1: hypothetical protein
- QDG00834.1: two-component system response regulator. predicted role: regulatory
- QDG00835.1: tetr family transcriptional regulator. predicted role: regulatory

References: PMID 31303144

This cluster makes frigocyclinone (MIBiG BGC0002028).

Compounds
- frigocyclinone: bioactivity: antibacterial, cytotoxic